RHEA:63052: 1-O-methyl-(5Z,8Z,11Z,14Z)-eicosatetraenoate + H2O = methanol + (5Z,8Z,11Z,14Z)-eicosatetraenoate + H(+)

Left side:
- 1-O-methyl-(5Z,8Z,11Z,14Z)-eicosatetraenoate [methyl arachidonate]: CHEBI:78033; formula C21H34O2, charge 0; SMILES CCCCC/C=C\C/C=C\C/C=C\C/C=C\CCCC(=O)OC
- H2O [water]: CHEBI:15377; formula H2O, charge 0; SMILES O
Right side:
- methanol: CHEBI:17790; formula CH4O, charge 0; SMILES CO
- (5Z,8Z,11Z,14Z)-eicosatetraenoate [arachidonate]: CHEBI:32395; formula C20H31O2, charge -1; SMILES CCCCC/C=C\C/C=C\C/C=C\C/C=C\CCCC(=O)[O-]
- H(+) [hydron]: CHEBI:15378; formula H, charge 1; SMILES [H+]
Reaction SMILES (left to right): CCCCC/C=C\C/C=C\C/C=C\C/C=C\CCCC(=O)OC.[H]O[H]>>CO.CCCCC/C=C\C/C=C\C/C=C\C/C=C\CCCC(=O)[O-].[H+]
Status: approved, chemically balanced.
Gene Ontology function: GO:0106435 carboxylesterase activity
Specific form of: a carboxylic ester + H2O = an alcohol + a carboxylate + H(+) (RHEA:21164)

Enzymes curated in Swiss-Prot (4 proteins, 4 organisms):
- Rattus norvegicus (Rat): Faah, Fatty-acid amide hydrolase 1 (P97612; physiological direction left-to-right; experimental; PMID:9299394)
- Sus scrofa (Pig): FAAH, Fatty-acid amide hydrolase 1 (Q9TUI8; physiological direction left-to-right; experimental; PMID:10526230)
- Homo sapiens (Human): FAAH, Fatty-acid amide hydrolase 1 (O00519; physiological direction left-to-right; by similarity)
- Mus musculus (Mouse): Faah, Fatty-acid amide hydrolase 1 (O08914; physiological direction left-to-right; by similarity)

Literature: PMID:12664593, PMID:9299394, PMID:10526230
